L-homoserine biosynthesis

Organisms with evidence: Arabidopsis thaliana
Source: PlantCyc 17.0

Reaction steps:
1. L-aspartate + ATP => L-aspartyl-4-phosphate + ADP (EC 2.7.2.4; ASPARTATEKIN-RXN)
   enzyme: aspartate kinase [Arabidopsis thaliana], encoded by AT3G02020; evidence: PMID 12602885. Note: Aspartate kinase (AK) is a key enzyme in the biosynthsis of aspartate family amino acids such as lysine, threonine, isoleucine, and methionine. In plants, two types of AK are known: one is sensitive to feedback inhibition by threonine and carries both AK and homoserine dehydrogenase (HSD) activities catalyzing the first and third step of threonine biosynthesis. The other one is monofunctional, sensitive to lysine and synergistically S-adenosylmethionine, and has only AK activity. In Arabidopsis, there are two bifunctional AK/HSD genes and three reported monofunctional AK genes.
   enzyme: aspartate kinase [Arabidopsis thaliana], encoded by AK-HSDH2 (AT4G19710); evidence: PMID 16216875. Note: The Arabidopsis gene AK-HSDH2 was overexpressed in E. coli, purified to homogeneity, and characterized. The enzyme was shown to be bifunctional and to have both aspartate kinase and homoserine dehydrogenase activities.
   enzyme: aspartate kinase [Arabidopsis thaliana], encoded by AK-HSDH1 (AT1G31230); evidence: PMID 16216875. Note: The Arabidopsis gene AK-HSDH1 was overexpressed in E. coli, purified to homogeneity, and characterized. The enzyme was shown to be bifunctional and to have both aspartate kinase and homoserine dehydrogenase activities.
2. L-aspartyl-4-phosphate + NADPH + H+ <=> L-aspartate 4-semialdehyde + phosphate + NADP+ (EC 1.2.1.11; ASPARTATE-SEMIALDEHYDE-DEHYDROGENASE-RXN)
   enzyme: aspartate semialdehyde dehydrogenase [Arabidopsis thaliana], gene not recorded; evidence: PMID 11812229. Note: Aspartate semialdehyde dehydrogenase (ASDH) produces the branch point intermediate between the lysine and threonine/methionine pathways.
3. L-aspartate 4-semialdehyde + NAD(P)H + H+ => L-homoserine + NAD(P)+ (EC 1.1.1.3; HOMOSERDEHYDROG-RXN)
   enzyme: homoserine dehydrogenase [Arabidopsis thaliana], encoded by AK-HSDH2 (AT4G19710); evidence: PMID 16216875. Note: The Arabidopsis gene AK-HSDH2 was overexpressed in E. coli, purified to homogeneity, and characterized. The enzyme was shown to be bifunctional and to have both aspartate kinase and homoserine dehydrogenase activities.
   enzyme: homoserine dehydrogenase [Arabidopsis thaliana], encoded by AK-HSDH1 (AT1G31230); evidence: PMID 16216875. Note: The Arabidopsis gene AK-HSDH1 was overexpressed in E. coli, purified to homogeneity, and characterized. The enzyme was shown to be bifunctional and to have both aspartate kinase and homoserine dehydrogenase activities.

Genes (3): AT3G02020, AK-HSDH2, AK-HSDH1

Identifier: HOMOSERSYN-PWY
Pathway class: Other Amino Acid Biosynthesis
Part of: superpathway of L-threonine biosynthesis; superpathway of L-lysine, L-threonine and L-methionine biosynthesis II; superpathway of L-isoleucine biosynthesis I
Linked pathways: L-homoserine -> L-threonine biosynthesis
References: PMID 16216875

Summary:
General Background: The amino-acid L-aspartate is central to the synthesis of several other amino-acids (see superpathway of lysine, threonine and methionine biosynthesis II), amongst those are L-threonine and L-methionine. Both of these compounds are synthesized from L-homoserine via O-phospho-L-homoserine. The pathway presented here shows the conversion of L-aspartate into O-phospho-L-homoserine. Although this pathway is composed of three catalytic steps, in bacteria and plant, the first (EC 2.7.2.4) and third (EC 1.1.1.3) of these steps are catalyzed by a multifunctional enzyme [PMID 16216875].
